Organism: Serratia marcescens

Member: Ribulose-phosphate 3-epimerase, gene rpe, UniProt P45455, EC 5.1.3.1
  D-ribulose 5-phosphate = D-xylulose 5-phosphate [RHEA:13677]
  Cofactors: a divalent metal cation
  Evidence for the pathway: by sequence model

Pathway: Carbohydrate degradation in Serratia marcescens.
